tetraconazole
Mus musculus, Comparative Toxicogenomics Database, MeSH C524826

Interactions in context:
- tetraconazole inhibits the reaction [[Tetradecanoylphorbol Acetate co-treated with Ionomycin] results in increased expression of IL17A mRNA] (PMID 22289359)
- tetraconazole binds to and results in decreased activity of RORA protein (PMID 22289359)
